Organism: Flavobacterium johnsoniae (strain ATCC 17061 / DSM 2064 / JCM 8514 / BCRC 14874 / CCUG 350202 / NBRC 14942 / NCIMB 11054 / UW101) (Cytophaga johnsonae)

Member: L-rhamnose mutarotase, gene rhaM (Fjoh_4230), UniProt A5FC30, EC 5.1.3.32
  alpha-L-rhamnose = beta-L-rhamnose [RHEA:25584]
  Location: Cytoplasm
  Function: Involved in the anomeric conversion of L-rhamnose.
  Evidence for the pathway: by sequence model

Pathway: L-rhamnose metabolism (carbohydrate metabolism) in Flavobacterium johnsoniae (strain ATCC 17061 / DSM 2064 / JCM 8514 / BCRC 14874 / CCUG 350202 / NBRC 14942 / NCIMB 11054 / UW101) (Cytophaga johnsonae).
